Organism: Homo sapiens
Source: CollecTRI
Content: signed transcription factor to target gene interactions collected from curated and text-mined resources

Activated targets (4):
- DYRK1A (dual specificity tyrosine phosphorylation regulated kinase 1A): ExTRI, NTNU curated, Pavlidis2021, TRRUST; PMID 21252229
- MAD2L1 (mitotic arrest deficient 2 like 1): GEREDB; PMID 18354482
- BCL2L1 (BCL2 like 1): ExTRI, NTNU curated; PMID 22668508
- GLRA1 (glycine receptor alpha 1): DoRothEA-A, ExTRI, NTNU curated, TFactS, TRRUST; PMID 12944912, 8790425

Repressed targets (78):
- SYP (synaptophysin): ExTRI, GEREDB, NTNU curated, TFactS; PMID 12492469, 16247481, 16262660, 17064356, 18692536
- BSX (brain specific homeobox): ExTRI, NTNU curated, Pavlidis2021; PMID 17944879
- CHGA (chromogranin A): GEREDB, NTNU curated, TRRUST; PMID 17064356, 19118055, 22449227
- SLC8A1 (solute carrier family 8 member A1): ExTRI, NTNU curated (sign from the factor's usual mode); PMID 23069678
- HCN4 (hyperpolarization activated cyclic nucleotide gated potassium channel 4): ExTRI, NTNU curated (sign from the factor's usual mode); PMID 17173866
- HMGB3 (high mobility group box 3): ExTRI, NTNU curated; PMID 24098490
- OPRM1 (opioid receptor mu 1): ExTRI, NTNU curated, Pavlidis2021, TFactS, TRRUST; PMID 15322094, 17130167, 18284609, 18657578, 19913583
- PRLHR (prolactin releasing hormone receptor): ExTRI, GEREDB, NTNU curated; PMID 12417311, 23284171
- GRIN1 (glutamate ionotropic receptor NMDA type subunit 1): ExTRI, NTNU curated, TRRUST; PMID 10640675, 12425938, 12887696, 15950782, 18557703
- GABRA6 (gamma-aminobutyric acid type A receptor subunit alpha6): ExTRI, NTNU curated; PMID 21270437
- ADCYAP1 (adenylate cyclase activating polypeptide 1): GEREDB (sign from the factor's usual mode); PMID 15056938
- TAC3 (tachykinin precursor 3): ExTRI, NTNU curated, TRRUST (sign from the factor's usual mode); PMID 19539370
- MAP2K5 (mitogen-activated protein kinase kinase 5): ExTRI, NTNU curated; PMID 23022299
- GABRD (gamma-aminobutyric acid type A receptor subunit delta): TFactS (sign from the factor's usual mode)
- GRIA2 (glutamate ionotropic receptor AMPA type subunit 2): ExTRI, NTNU curated; PMID 10491605, 10792430, 16262660, 21948504, 9712644
- SCG2 (secretogranin II): ExTRI, NTNU curated (sign from the factor's usual mode); PMID 16262660
- GLUL (glutamate-ammonia ligase): ExTRI, NTNU curated (sign from the factor's usual mode); PMID 17984088
- MIR21 (microRNA 21): ExTRI (sign from the factor's usual mode); PMID 24732797
- NRP1 (neuropilin 1): ExTRI, NTNU curated, TRRUST; PMID 16330548
- TUBB3 (tubulin beta 3 class III): ExTRI, NTNU curated, TRRUST; PMID 15654842, 22159867, 22684772
- NPAS4 (neuronal PAS domain protein 4): Pavlidis2021; PMID 24291638
- PCSK1 (proprotein convertase subtilisin/kexin type 1): TRRUST (sign from the factor's usual mode); PMID 19118055
- VIP (vasoactive intestinal peptide): ExTRI, GEREDB, NTNU curated, TRRUST; PMID 15009665
- SCG3 (secretogranin III): TRRUST (sign from the factor's usual mode); PMID 19118055
- KCNQ3 (potassium voltage-gated channel subfamily Q member 3): ExTRI, NTNU curated, TRRUST; PMID 20926649
- CACNA1H (calcium voltage-gated channel subunit alpha1 H): ExTRI, NTNU curated, Pavlidis2021, TRRUST (sign from the factor's usual mode); PMID 19342457, 22431737
- AR (androgen receptor): TRRUST (sign from the factor's usual mode); PMID 24163104
- CYP2E1 (cytochrome P450 family 2 subfamily E member 1): TFactS (sign from the factor's usual mode)
- SNAP25 (synaptosome associated protein 25): GEREDB; PMID 18385973
- HCN1 (hyperpolarization activated cyclic nucleotide gated potassium channel 1): ExTRI, NTNU curated, SIGNOR; PMID 21905079
- BDNF (brain derived neurotrophic factor): ExTRI, NTNU curated, Pavlidis2021, SIGNOR, TRRUST; PMID 11779185, 17041593, 18075316, 18518926, 20126541, 21832040, 23145961, 23151521
- BRINP1 (BMP/retinoic acid inducible neural specific 1): ExTRI, GEREDB, NTNU curated, TFactS; PMID 15857687
- AVP (arginine vasopressin): ExTRI, NTNU curated, TRRUST (sign from the factor's usual mode); PMID 10537286, 12220737
- CD59 (CD59 molecule (CD59 blood group)): TRRUST; PMID 20421646
- NPPA (natriuretic peptide A): ExTRI, GEREDB, NTNU curated, TFactS; PMID 11238943, 17011572, 17371849, 21199191
- TAC1 (tachykinin precursor 1): ExTRI, NTNU curated, TFactS, TRRUST; PMID 12220737, 17709376, 19246391, 21671725
- CYP11B2 (cytochrome P450 family 11 subfamily B member 2): ExTRI, GEREDB, NTNU curated; PMID 19342457
- CYP1A1 (cytochrome P450 family 1 subfamily A member 1): TFactS (sign from the factor's usual mode)
- SCN2A (sodium voltage-gated channel alpha subunit 2): SIGNOR; PMID 10449787
- L1CAM (L1 cell adhesion molecule): ExTRI, NTNU curated, TFactS; PMID 20003413, 9298989
- VGF (VGF nerve growth factor inducible): TRRUST (sign from the factor's usual mode); PMID 19118055
- CHRM4 (cholinergic receptor muscarinic 4): ExTRI, NTNU curated; PMID 9038202
- TERF2 (telomeric repeat binding factor 2): ExTRI, NTNU curated (sign from the factor's usual mode); PMID 22821339
- GRIA1 (glutamate ionotropic receptor AMPA type subunit 1): ExTRI, NTNU curated; PMID 22771868
- HTR1A (5-hydroxytryptamine receptor 1A): ExTRI, GEREDB, NTNU curated, Pavlidis2021, TFactS; PMID 14756806, 15534042
- PIK3R1 (phosphoinositide-3-kinase regulatory subunit 1): ExTRI, NTNU curated; PMID 23238568
- PAX4 (paired box 4): ExTRI, NTNU curated (sign from the factor's usual mode); PMID 12829700
- KCND3 (potassium voltage-gated channel subfamily D member 3): ExTRI, NTNU curated; PMID 20006971
- CYP11B1 (cytochrome P450 family 11 subfamily B member 1): ExTRI, NTNU curated, TFactS; PMID 19342457
- PENK (proenkephalin): SIGNOR, TRRUST; PMID 21832040
- LIN28A (lin-28 RNA binding posttranscriptional regulator A): ExTRI, NTNU curated, TRRUST; PMID 22532168
- TYRP1 (tyrosinase related protein 1): ExTRI, NTNU curated (sign from the factor's usual mode); PMID 17084381
- HTT (huntingtin): ExTRI, NTNU curated (sign from the factor's usual mode); PMID 22399227
- CHGB (chromogranin B): TRRUST (sign from the factor's usual mode); PMID 19118055
- STMN2 (stathmin 2): TFactS (sign from the factor's usual mode)
- NEFH (neurofilament heavy chain): Pavlidis2021 (sign from the factor's usual mode); PMID 19457133
- CARTPT (CART prepropeptide): DoRothEA-A, ExTRI, NTNU curated, SIGNOR, TRRUST; PMID 18485095, 23086924
- MAPK8IP1 (mitogen-activated protein kinase 8 interacting protein 1): ExTRI, NTNU curated; PMID 11585908
- SYN1 (synapsin I): ExTRI, GEREDB, NTNU curated, TFactS, TRRUST; PMID 11741002, 12492469, 15654842, 18692536, 20530487, 21693630, 23250796, 9756936, 9820593
- GRIN2B (glutamate ionotropic receptor NMDA type subunit 2B): ExTRI, GEREDB, NTNU curated, Pavlidis2021 (sign from the factor's usual mode); PMID 15755907
- KCNQ2 (potassium voltage-gated channel subfamily Q member 2): ExTRI, NTNU curated, TRRUST; PMID 20926649
- INA (internexin neuronal intermediate filament protein alpha): ExTRI, NTNU curated, Pavlidis2021; PMID 19457133
- TH (tyrosine hydroxylase): ExTRI, GEREDB, NTNU curated, TFactS, TRRUST (sign from the factor's usual mode); PMID 16764822
- CELSR3 (cadherin EGF LAG seven-pass G-type receptor 3): ExTRI, NTNU curated; PMID 25113559
- STAT1 (signal transducer and activator of transcription 1): ExTRI, NTNU curated, Pavlidis2021, TRRUST; PMID 23598529
- GJD2 (gap junction protein delta 2): ExTRI, GEREDB, NTNU curated, Pavlidis2021, TRRUST; PMID 14565956, 16262660
- CRH (corticotropin releasing hormone): ExTRI, GEREDB, NTNU curated; PMID 11278361, 19846118, 20071535
- SYT4 (synaptotagmin 4): GEREDB; PMID 17064356
- CALB1 (calbindin 1): TFactS (sign from the factor's usual mode)
- GABRB3 (gamma-aminobutyric acid type A receptor subunit beta3): TRRUST (sign from the factor's usual mode); PMID 22765836
- NPPB (natriuretic peptide B): ExTRI, GEREDB, NTNU curated; PMID 17011572, 17371849, 21199191
- NTRK3 (neurotrophic receptor tyrosine kinase 3): ExTRI, GEREDB, NTNU curated, Pavlidis2021; PMID 15857687
- CHRNB2 (cholinergic receptor nicotinic beta 2 subunit): TFactS (sign from the factor's usual mode)
- ACTA1 (actin alpha 1, skeletal muscle): TFactS (sign from the factor's usual mode)
- UCHL1 (ubiquitin C-terminal hydrolase L1): ExTRI, HTRI, NTNU curated (sign from the factor's usual mode); PMID 17823282, 21210816
- TPH2 (tryptophan hydroxylase 2): ExTRI, NTNU curated, Pavlidis2021, TRRUST (sign from the factor's usual mode); PMID 17613521
- KCNN4 (potassium calcium-activated channel subfamily N member 4): Pavlidis2021, TRRUST; PMID 16209944
- CHAT (choline O-acetyltransferase): ExTRI, NTNU curated; PMID 8969196

Transcription factor: REST (RE1 silencing transcription factor)
